Long non-coding RNAs affecting cell metabolism in cancer
Long non-coding RNAs affecting cell metabolism in cancer. Massimiliano Agostini, et al. Biol Direct. 2022;17:26. PMC9526990, F1

LncRNA regulates glycolysis in breast cancer cells. A YAP regulate the expression of the lncRNA BCAR4, which in turn by interacting with GLI2, promotes the transcription of two enzymes, HK2 and PFKFB3, resulting in the upregulation of the glycolytic pathway. B Under hypoxic conditions the LncRNA HIFAL is essential for maintaining HIF-1α transactivation and stimulates glycolysis in breast cancer cells by regulating the expression of glycolytic genes. HK-2: hexokinase 2; PFKB3: 6-Phosphofructo-2-Kinase/Fructose-2,6-Biphosphatase 3; GLUT1: Glucose Transporter 1; LDHA: Lactate Dehydrogenase A; PDK1: Pyruvate Dehydrogenase Kinase 1; GLI2: GLI Family Zinc Finger 2

Possible Homo sapiens genes, matched automatically to the figure's text: HK2, BCAR4, GLI2, PDK1, LDHA
